Possible Homo sapiens genes, matched automatically to the figure's text: ATR, SLX4, MUS81

Caption: Multiple secondary structures at CFSs may progressively impede replication. Replication impairment can potentially be resolved by helicases such as WRN and RecQ1 (, ). TLS synthesis could also facilitate replication, or gap filling if structures are bypassed. If the replisome becomes uncoupled from the replicative helicase, ssDNA stretches can result in RPA binding, activation of stalled fork sensors, and ATR signaling. A stalled fork (top left side) can result in the approach of a converging fork from the opposite direction (top right side) that in turn could stall at other DNA structures or due to a transcription-replication collision, leading to an unreplicated area. Impaired replication can be resolved by structure-specific endonuclease (SSE) cleavage at secondary structures or at stalled and reversed forks caused by secondary structures. Cleavage of a stalled fork by MUS81-EME1/Mus81-Mms4 would result in a one-ended break that could engage in break-induced replication (BIR) using another chromosome as a template for repair (left pathway). Alternatively, broken fork repair (BFR) using the other sister chromatid as a template for repair or gap filling will result in conservative repair without loss of sequence (middle pathway). Cleavage of forks by MUS81/Mus81 at two stalled forks (blue arrows), or across the base of a 4-way junction (not shown), will result in a two-ended break, which can heal with fidelity (for example using homologous recombination (HR); middle pathway) or in a manner that results in deletions (for example by single strand annealing (SSA), non-homologous end joining (NHEJ), or microhomology-mediated end joining MMEJ; right pathway). Other SSEs (e.g. XPF-ERCC1/Rad1-Rad10 (pink arrows), or SLX1-SLX4/Slx1-Slx4 (not shown)) may also be involved in cleavage. Gap filling or HR-dependent mechanisms require DNA synthesis, which can manifest as MiDAS if it occurs in M phase. Human proteins are listed first, with S. cerevisiae homologs after the slash.
Paper: The role of fork stalling and DNA structures in causing chromosome fragility. Simran Kaushal, et al. Genes Chromosomes Cancer. ;58(5):270-283. PMC7083089, F4
Pathway figure: Secondary structures at CFSs can impede replication, resulting in fork stalling and cleavage to cause fragility
